diethylamine (cpd26858) in ModelSEED biochemistry

formula C4H12N, charge 1, mass 73.0; SMILES CC[NH2+]CC; InChIKey HPNMFZURTQLUMO-UHFFFAOYSA-O

MetaCyc DIETHYLAMINE

Formed in:
- H+ + N,N-diethylethanamine oxide => Acetaldehyde + diethylamine (rxn43384)
Consumed in:
- NADPH + O2 + diethylamine => H2O + NADP + diethylamine N-oxide (rxn44424)